EAR, PATELLA, SHORT STATURE SYNDROME
Organism: Homo sapiens
Source: DisGeNet, disease

Members (7):
CDC45, CDC6, CDT1, GMNN, ORC1, ORC4, ORC6